Pathway figure: A model for App function in Ft signaling
Paper: The palmitoyltransferase Approximated promotes growth via the Hippo pathway by palmitoylation of Fat. Hitoshi Matakatsu, et al. J Cell Biol. 2017 Jan 2;216(1):265-277. PMC5223609, F7

Caption: A model for App function in Ft signaling. Ft activity in repressing Dachs is regulated by two opposing posttranslational modifications: phosphorylation mediated by Dco and palmitoylation mediated by App. Dco phosphorylates and activates Ft. App suppresses Ft activity in part by palmitoylation and in part by recruiting Dachs to the AJR through forming a protein complex. Active Ft represses growth by preventing Dachs localization to the AJR. C, cysteine residue; P, phosphorylation.
